Class: protein

Members:
signal transducer and activator of transcription 1: STAT1 (signal transducer and activator of transcription 1)
signal transducer and activator of transcription 3: STAT3 (signal transducer and activator of transcription 3)
signal transducer and activator of transcription 5A: STAT5A (signal transducer and activator of transcription 5A)
signal transducer and activator of transcription 6: STAT6 (signal transducer and activator of transcription 6)

Target family: STAT transcription factors